C1b-C1x:O2b+*-*+C2y:C2b-C2x; C1b-C2x:*-*:C1b+C2b-C1x+C2y; C2b-C2x:*-*:C1b+C2c-C1x+C2y; C2b-C2y:*-C1x:C1b+C2c-C2x+C1c; C2c-C1c:*-*:C1a+C1b+C2b-C1a+C1b+C2y; C2c-C2y:*-*:C1a+C1b+C2b-C1a+C1x+C2x
KEGG reaction class RC02994 (atom-type changes at the reaction centre, the different atoms and the matched atoms)

Substrate-product pairs:
all-trans-Heptaprenyl diphosphate / Tetraprenyl-beta-curcumene

Reactions:
all-trans-Heptaprenyl diphosphate <=> Tetraprenyl-beta-curcumene + Diphosphate (R10009)
